Tiapamil hydrochloride (USAN)
KEGG drug D06129

[Properties]
- Formula: C26H37NO8S2. HCl. H2O
- Exact mass: 609.1833
- Mol weight: 610.1801

[Efficacy]
- Vasodilator, Calcium channel blocker

[Targets]
- CACNA1-L

[Pathways of the targets]
- MAPK signaling pathway (hsa04010)
- Calcium signaling pathway (hsa04020)
- Cardiac muscle contraction (hsa04260)
- Vascular smooth muscle contraction (hsa04270)

[Interactions]
- Drug interaction

[Class]
- Cardiovascular agent
- DG01653  Antiarrhythmics
- DG01807  Phenylalkylamine derivative

[Classification]
- Drug groups > Cardiovascular agent > DG01653  Antiarrhythmics > DG01807  Phenylalkylamine derivative
- Target-based classification of drugs > Ion channels > Voltage-gated ion channels > Calcium channels > CACNA1-L

[Comment]
- Antianginal

[Cross-references]
- CAS: 87434-83-1
- PubChem: 47207787
- LigandBox: D06129
